A KEGG ortholog group

Pathways:
  Two-component system (map02020)
  Bacterial chemotaxis (map02030)

Functional classification:
  KEGG Orthology (KO) > Brite Hierarchies > Protein families: metabolism > Protein kinases
  KEGG Orthology (KO) > Brite Hierarchies > Protein families: signaling and cellular processes > Two-component system
  KEGG Orthology (KO) > Brite Hierarchies > Protein families: signaling and cellular processes > Bacterial motility proteins
  Enzymes > 2. Transferases > 2.7  Transferring phosphorus-containing groups > 2.7.13  Protein-histidine kinases > 2.7.13.3  histidine kinase
  Protein kinases > Histidine kinases > CheA family [OT]
  Two-component system > CheA family > CheA-CheYBV (chemotaxis)
  Bacterial motility proteins > Flagellar system > Chemotaxis proteins > Two component system proteins

Name of this ortholog: two-component system, chemotaxis family, sensor kinase CheA
KEGG ortholog K03407
Symbol: cheA
EC: 2.7.13.3

Genes in model organisms:
  Escherichia coli K-12 MG1655: cheA
  Bacillus subtilis subsp. subtilis 168: cheA
  Pseudomonas aeruginosa PAO1: PA0178, PA1458

Cross-references:
  COG: COG0643
  GO: 0000155

References:
  Miller LD et al. Diversity in bacterial chemotactic responses and niche adaptation. Adv Appl Microbiol 66:53-75 (2009) doi:10.1016/S0065-2164(08)00803-4
  Karatan E et al. Phosphorylation of the response regulator CheV is required for adaptation to attractants during Bacillus subtilis chemotaxis. J Biol Chem 276:43618-26 (2001) doi:10.1074/jbc.M104955200
